Target: mitogen-activated protein kinase kinase kinase kinase 1
Class: enzyme
Family: KHS subfamily
Genes: human MAP4K1; mouse Map4k1; rat Map4k1

Ligands:
- AZ3246 (inhibitor, inhibition, selective; pIC50 8.5; human; PMID 39928839)
- compound 5i [PMID: 36542759] (inhibitor, inhibition; pIC50 9.1; human; PMID 36542759)
- fimsosertib (inhibitor, inhibition; pIC50 8.0; human; PMID 36621137)